Cryga (MGI:MGI:88521)
Organism: Mus musculus
Type: Gene Ontology causal activity model

Annotated activities:
- Cryga acts causally upstream of or within eye development [PMID 15037589]
- Cryga acts causally upstream of or within lens development in camera-type eye (results in development of lens) [PMID 8034315]
- Cryga acts causally upstream of or within lens development in camera-type eye [PMID 6510713]